CREB1: pathway-derived functional interactions
Reactome functional interaction network. Organism: Homo sapiens.

- CREB1 acts on [expression control, same complex, same reaction, shared input] MITF.
- CREB1 acts on [expression control, same complex, shared input] JUN.
- CREB1 acts on [expression control, same reaction] FOS, STAT3, TBP.
- CREB1 acts on [expression control] ACHE, ADRA1A, ADRB2, ADRB3, AQP2, AQP3, AREG, ARG1, ATP1A1, B3GAT3, BCL2, BDKRB1, BRCA1, CALCA, CCL5, CCN1, CCNA1, CCND1, CD4, CD55, CD8A, CDK11A, CDK5, CFTR, CGA, CHGA, CIITA, CPT1A, CXCR4, CYP11A1, CYP11B1, CYP11B2, CYP19A1, DBH, ERBB2, ETV3, EXO1, F3, FAS, FLT1, FN1, GH2, GNRH1, GNRHR, GRM5, GSTP1, HLA-DOB, HLA-DQB1, HLA-DRA, HLA-G, HMOX1, HPGD, ICAM1, ID2, IFNG, IGFBP1, IL1B, IL2, IL5RA, IL6, INHBA, INS, KAT7, KCNN3, KCTD11, LDHA, LDHD, ME2, MOG, MSMB, MUC1, MYH10, NF1, NPC1, NR4A2, NR5A1, NRAS, NTS, ODC1, PCDHB11, PCK1, PCSK1, PDCL, PLAT, POLB, POLD2, POLG2, PPARA, PSEN1, PTH, RARB, RRM2B, SFTPA2, SLC19A1, SLC20A1, SLC25A21, SLC5A5, SLC9A1, SMAD6, SPATA2, SPRY2, SRM, TF, TFRC, TG, TGFB1, TGFB2, TGFB3, TH, THPO, TIMP1, TINAGL1, TNF, TPO, TRH, TSC22D3, TWF2, UBE2I, UCP1, UGT8, VGF, VIP.
- CREB1 acts on and is acted on by [activation, expression control] GDNF.
- CREB1 acts on and is inhibited (-) by [activation, expression control, inhibition] NR3C1.
- CREB1 acts on and is inhibited (-) by [activation, inhibition] ALX3, BHLHE40, CIPC, CREM, FOXD3, HDAC3, MAX, MYC, NAB1, NAB2, NCOR1, NR1D1, REST, SIK1, SOX2, ZBTB17.
- CREB1 acts on and is inhibited (-) by [expression control, inhibition, same reaction] EGR1.
- CREB1 is acted on by [activation, catalysis] MAPKAPK2, PRKACA, RPS6KA1, RPS6KA3, RPS6KA5.
- CREB1 is acted on by [activation] ELE1-RET, GFRA1, GRB2, ILK, MAPK1, MAPK11, MAPK14, MAPK3, MC1R, MC3R, MC4R, MC5R, PLCG1, POMC, RET, RPS6KA4, SHC1, SOS1.
- CREB1 is acted on by [catalysis] AKT1, CAMK4, RPS6KA2, SGK1.
- CREB1 is acted on by [expression control, same reaction] NFKB1.
- CREB1 is functionally linked, without direction, to [same complex, same reaction, shared input] ATF2, CTNNB1, EP300, LEF1, MEF2D, SOX10, SRF.
- CREB1 is functionally linked, without direction, to [same complex, shared input] ASCL1, ATF1, LYL1, MAML1, MAML2, MAML3, MECP2, NOTCH2, RBPJ, TCF12.
- CREB1 is functionally linked, without direction, to [same complex] CRTC1, CRTC2, CRTC3.
- CREB1 is functionally linked, without direction, to [same reaction] ARNT, CALM3, CBFB, CEBPA, CEBPB, CEBPD, CREBBP, EDN1, EDN3, EDNRB, EGR2, EGR3, ELK1, FOSB, FOSL1, FOXA2, FOXA3, HIF1A, HNF1A, JUNB, JUND, KMT2A, MEF2C, NPAS2, PPARGC1A, RBM4, RUNX1, RUNX3, SMAD3, SMAD4, SP1.
- CREB1 is inhibited by (-) [inhibition] BMAL1, CLOCK, PAX3.